CTP biosynthesis via de novo pathway in Streptomyces avermitilis (strain ATCC 31267 / DSM 46492 / JCM 5070 / NBRC 14893 / NCIMB 12804 / NRRL 8165 / MA-4680)

Class: Pyrimidine metabolism

Sub-pathway: UDP from UMP (UMPK route)
Step 1 of 1: Uridylate kinase, gene pyrH (SAV_2625), UniProt Q82JX9, EC 2.7.4.22
  UMP + ATP = UDP + ADP [RHEA:24400]
  Regulation: Allosterically activated by GTP. Inhibited by UTP.
  Location: Cytoplasm
  Function: Catalyzes the reversible phosphorylation of UMP to UDP.
  Evidence for the pathway: by sequence model

Sub-pathway: CTP from UDP
Step 2 of 2: CTP synthase, gene pyrG (SAV_6504), UniProt Q829A7, EC 6.3.4.2
  UTP + L-glutamine + ATP + H2O = CTP + L-glutamate + ADP + phosphate + 2 H(+) [RHEA:26426]
  L-glutamine + H2O = L-glutamate + NH4(+) [RHEA:15889]
  UTP + NH4(+) + ATP = CTP + ADP + phosphate + 2 H(+) [RHEA:16597]
  Regulation: Allosterically activated by GTP, when glutamine is the substrate; GTP has no effect on the reaction when ammonia is the substrate. The allosteric effector GTP functions by stabilizing the protein conformation that binds the tetrahedral intermediate(s) formed during glutamine hydrolysis. Inhibited by the product CTP, via allosteric rather than competitive inhibition.
  Function: Catalyzes the ATP-dependent amination of UTP to CTP with either L-glutamine or ammonia as the source of nitrogen. Regulates intracellular CTP levels through interactions with the four ribonucleotide triphosphates.
  Evidence for the pathway: by sequence model
